4-nitrophenol
Cyprinus carpio, Comparative Toxicogenomics Database, MeSH C024836

4-nitrophenol results in increased activity of protein:
- ACHE (PMID 9352214)
